Lrrc52 (MGI:MGI:1924118)
GO-CAM causal activity model. Organism: Mus musculus.

Annotated activities:
- Lrrc52 acts causally upstream of or within potassium ion transport (occurs in sperm) [PMID 25675513]
- Lrrc52 acts causally upstream of or within reproductive process [PMID 25675513]
- Lrrc52 has potassium channel activity; occurs in sperm [PMID 25675513]